beta-D-galactofuranosyl-(1->4)-alpha-L-rhamnosyl-(1->3)-N-acetyl-alpha-D-glucosaminyl-diphospho-trans-octa-cis-decaprenol + UDP-alpha-D-galactofuranose = beta-D-galactofuranosyl-(1->5)-beta-D-galactofuranosyl-(1->4)-alpha-L-rhamnosyl-(1->3)-N-acetyl-alpha-D-glucosaminyl-diphospho-trans,octa-cis-decaprenol + UDP + H(+)
Rhea reaction RHEA:34387

Left side:
- beta-D-galactofuranosyl-(1->4)-alpha-L-rhamnosyl-(1->3)-N-acetyl-alpha-D-glucosaminyl-diphospho-trans-octa-cis-decaprenol [β-D-Galf-(1→4)-α-L-Rhap-(1→3)-α-D-GlcpNAc-1-diphospho-trans,octacis-decaprenol(2−)]: CHEBI:67211; formula C70H115NO21P2, charge -2; SMILES CC(=O)N[C@H]1[C@@H](OP(=O)([O-])OP(=O)([O-])OC/C=C(/C)CC/C=C(/C)CC/C=C(/C)CC/C=C(/C)CC/C=C(/C)CC/C=C(/C)CC/C=C(/C)CC/C=C(/C)CC/C=C(\C)CCC=C(C)C)O[C@H](CO)[C@@H](O)[C@@H]1O[C@@H]1O[C@@H](C)[C@H](O[C@@H]2O[C@@H]([C@H](O)CO)[C@H](O)[C@H]2O)[C@@H](O)[C@H]1O
- UDP-alpha-D-galactofuranose [UDP-α-D-galactofuranose(2−)]: CHEBI:66915; formula C15H22N2O17P2, charge -2; SMILES O=c1ccn([C@@H]2O[C@H](COP(=O)([O-])OP(=O)([O-])O[C@H]3O[C@@H]([C@H](O)CO)[C@H](O)[C@H]3O)[C@@H](O)[C@H]2O)c(=O)[nH]1
Right side:
- beta-D-galactofuranosyl-(1->5)-beta-D-galactofuranosyl-(1->4)-alpha-L-rhamnosyl-(1->3)-N-acetyl-alpha-D-glucosaminyl-diphospho-trans,octa-cis-decaprenol [β-D-Galf-(1→5)-β-D-Galf-(1→4)-α-L-Rhap-(1→3)-α-D-GlcpNAc-1-diphospho-trans,octacis-decaprenol(2−)]: CHEBI:67210; formula C76H125NO26P2, charge -2; SMILES CC(=O)N[C@H]1[C@@H](OP(=O)([O-])OP(=O)([O-])OC/C=C(/C)CC/C=C(/C)CC/C=C(/C)CC/C=C(/C)CC/C=C(/C)CC/C=C(/C)CC/C=C(/C)CC/C=C(/C)CC/C=C(\C)CCC=C(C)C)O[C@H](CO)[C@@H](O)[C@@H]1O[C@@H]1O[C@@H](C)[C@H](O[C@@H]2O[C@@H]([C@@H](CO)O[C@@H]3O[C@@H]([C@H](O)CO)[C@H](O)[C@H]3O)[C@H](O)[C@H]2O)[C@@H](O)[C@H]1O
- UDP [UDP(3−)]: CHEBI:58223; formula C9H11N2O12P2, charge -3; SMILES O=c1ccn([C@@H]2O[C@H](COP(=O)([O-])OP(=O)([O-])[O-])[C@@H](O)[C@H]2O)c(=O)[nH]1
- H(+) [hydron]: CHEBI:15378; formula H, charge 1; SMILES [H+]
Reaction SMILES (left to right): [H][C@@]1([C@H](O)CO)O[C@@H](O[C@@H]2[C@@H](O)[C@@H](O)[C@H](O[C@H]3[C@H](O)[C@@H](CO)O[C@H](OP(=O)([O-])OP(=O)([O-])OC/C=C(/C)CC/C=C(/C)CC/C=C(/C)CC/C=C(/C)CC/C=C(/C)CC/C=C(/C)CC/C=C(/C)CC/C=C(/C)CC/C=C(\C)CCC=C(C)C)[C@@H]3NC(C)=O)O[C@H]2C)[C@H](O)[C@H]1O.[H][C@@]1([C@H](O)CO)O[C@H](OP(=O)([O-])OP(=O)([O-])OC[C@H]2O[C@@H](N3C=CC(=O)NC3=O)[C@H](O)[C@@H]2O)[C@H](O)[C@H]1O>>[H][C@@]1([C@H](O)CO)O[C@@H](O[C@H](CO)[C@]2([H])O[C@@H](O[C@@H]3[C@@H](O)[C@@H](O)[C@H](O[C@H]4[C@H](O)[C@@H](CO)O[C@H](OP(=O)([O-])OP(=O)([O-])OC/C=C(/C)CC/C=C(/C)CC/C=C(/C)CC/C=C(/C)CC/C=C(/C)CC/C=C(/C)CC/C=C(/C)CC/C=C(/C)CC/C=C(\C)CCC=C(C)C)[C@@H]4NC(C)=O)O[C@H]3C)[C@H](O)[C@H]2O)[C@H](O)[C@H]1O.O=C1C=CN([C@@H]2O[C@H](COP(=O)([O-])OP(=O)([O-])[O-])[C@@H](O)[C@H]2O)C(=O)N1.[H+]
Status: approved, chemically balanced.
Cross-references: MetaCyc RXN-11075
Comment: RHEA:34387 part of RHEA:34379

Literature: PMID:16952951, PMID:18055597
